Drp2 (MGI:MGI:107432)
Organism: Mus musculus
Type: Gene Ontology causal activity model

Annotated activities:
- Drp2 has protein binding; input Prx [physical interaction: PMID 11430802]
- Drp2 has protein binding; input Dag1 [physical interaction: PMID 11430802]
Other statements:
- Drp2 (located in plasma membrane) [direct assay: PMID 11430802]